MNXR176583: 4-methylaminobutanoate hydrolase

Reaction: succinate semialdehyde (MNXM172) + methylamine (MNXM255) = 4-(methylamino)butanoate (MNXM6103) + H2O (WATER)
Not balanced or not checked.
EC numbers: 3.5.1.-

The same reaction in each source database:
- ModelSEED rxn23354 (4-methylaminobutanoate hydrolase; RXN-13065.c): H2O + 4-Methylaminobutyrate = 2 H+ + Methanamine + 4-Oxobutanoate
